# Acyl-Coenzyme A dehydrogenase, long chain (gene ACADL, UniProt Q08D92, BMDBP02118)

Organism: Bos taurus
Type: enzyme
General function: Lipid transport and metabolism

## Associated metabolites
FAD